Automatic matches of the figure's words to Homo sapiens gene names (unchecked): PRKAR2A, CRTC1, PRKCZ, PRKCI, PRKCA, PRKCQ, PRKAR1A, SLC26A4, PRKACA, PRKCB, PRKAR1B, PRKCH, PRKD3, PRKACB, PRKAR2B, PRKACG, PRKCE, PRKCD, PRKCG

Caption: Overview of signaling pathways that control transcription during transition from exponential growth to diauxic shift and stationary phase. PKA and TORC1 converge and negatively regulate Rim15p and transition to diauxic shift and quiescence. The key targets of this pathway are transcriptional factors Msn2p/Msn4p and Gis1p. Snf1p is active when glucose is exhausted and regulates expression of genes involved in catabolism of nonfermentable carbon sources. Only the basic scheme is shown and the text provides more detail.
Paper: Transcriptional Regulation in Yeast during Diauxic Shift and Stationary Phase. Luciano Galdieri, et al. OMICS. 2010 Dec;14(6):629-638. PMC3133784, F1
Pathway figure: Signaling pathways that control transcription during transition from exponential growth to diauxic shift and stationary phase
